MetaCyc pathway: 3-chlorocatechol degradation II (ortho)

7 reactions in ModelSEED biochemistry, ordered through shared intermediates.

1. rxn02747 | 4-Carboxymethylenebut-2-en-4-olide lactonohydrolase | H2O + 4-Carboxymethylenebut-2-en-4-olide <=> H+ + Maleylacetate | EC 3.1.1.45
2. rxn02141 | 3-oxoadipate:NAD+ oxidoreductase | NADH + H+ + Maleylacetate => NAD + 3-Oxoadipate | EC 1.3.1.32; dG'0 -15.5 +/- 0.4 kcal/mol (eQuilibrator)
3. rxn20159 | maleylacetate reductase | 3-Oxoadipate + NAD-P-OR-NOP <=> H+ + Maleylacetate + NADH-P-OR-NOP | EC 1.3.1.32
4. rxn02142 | 3-oxoadipate:NADP+ oxidoreductase | NADPH + H+ + Maleylacetate => NADP + 3-Oxoadipate | EC 1.3.1.32; dG'0 -15.5 +/- 0.4 kcal/mol (eQuilibrator)
5. rxn04654 | catechol:oxygen 1,2-oxidoreductase | O2 + 3-Chlorocatechol => 2 H+ + 2-Chloro-cis,cis-muconate | EC 1.13.11.1
6. rxn25898 | RXN-9867.c | H+ + 2-Chloro-cis,cis-muconate <=> (+)-5-chloromuconolactone
7. rxn20846 | RXN-10087.c | H+ + Cl- + 4-Carboxymethylenebut-2-en-4-olide <=> (+)-5-chloromuconolactone | EC 5.5.1.-

Classes: 3-Chlorocatechol Degradation; Chlorocatechol Degradation; Chloroaromatic Compound Degradation; Chlorinated Compound Degradation; Aromatic Compound Degradation; Degradation/Utilization/Assimilation